MNXR193196: reaction in the MetaNetX namespace

Reaction: S-adenosyl-L-homocysteine (MNXM1102167) + (1R,2S)-2-(dimethylamino)-1-phenyl-1-propanol (MNXM157922) + 2 H(+) (MNXM1) = S-adenosyl-L-methionine (MNXM1363767) + (1R,2S)-ephedrine (MNXM2881)
Mass and charge balanced.
Compounds:
- S-adenosyl-L-homocysteine (MNXM1102167; chebi:57856), C14H20N6O5S, charge 0, SMILES NC1=NC=NC2=C1N=CN2[C@@H]1O[C@H](CSCC[C@H]([NH3+])C(=O)[O-])[C@@H](O)[C@H]1O
- (1R,2S)-2-(dimethylamino)-1-phenyl-1-propanol (MNXM157922; chebi:113556), C11H17NO, charge 0, SMILES C[C@@H]([C@H](O)C1=CC=CC=C1)N(C)C
- H(+) (MNXM1; mnx:PROTON), H, charge 1, SMILES [H+]
- S-adenosyl-L-methionine (MNXM1363767; chebi:59789), C15H23N6O5S, charge 1, SMILES C[S+](CC[C@H]([NH3+])C(=O)[O-])C[C@H]1O[C@@H](N2C=NC3=C2N=CN=C3N)[C@H](O)[C@@H]1O
- (1R,2S)-ephedrine (MNXM2881; chebi:57295), C10H16NO, charge 1, SMILES C[NH2+][C@@H](C)[C@H](O)C1=CC=CC=C1
EC numbers: 2.1.1.M76

The same reaction in each source database:
- MetaCyc RXN-21528: S-adenosyl-L-methionine + (1R,2S)-ephedrine => (1R,2S)-N-methylephedrine + S-adenosyl-L-homocysteine + H+
